MIBiG BGC0002679: chromobactin

Organism: Chromobacterium violaceum ATCC 12472 (NCBI taxon 243365)
Biosynthetic class: NRPS, Type I
Locus: AE016825.1, positions 1579729-1593884
Annotation: completeness unknown, quality questionable.

Compounds
chromobactin

Genes, in cluster order
entA (CV_1482, AAQ59157.1; 254 aa, - strand): 2,3-dihydro-2,3-dihydroxybenzoate dehydrogenase. predicted role: biosynthetic, additional; domain order PKS_KR; EC 1.3.1.28
entB (CV_1483, AAQ59158.1; 292 aa, - strand): isochorismatase. predicted role: biosynthetic, additional; domain order PP-binding; EC 3.3.2.1
entE (CV_1484, AAQ59159.1; 535 aa, - strand): 2,3-dihydroxybenzoate-AMP ligase. predicted role: biosynthetic, additional; domain order AMP-binding; EC 6.3.2.-
entC (CV_1485, AAQ59160.1; 392 aa, - strand): isochorismate synthase EntC / MenF. predicted role: biosynthetic, additional; domains EntC; EC 5.4.4.2
entF (CV_1486, AAQ59161.2; 1080 aa, - strand): enterobactin synthetase component F. predicted role: biosynthetic; domain order AMP-binding - PCP - Thioesterase
CV_1487 (AAQ59162.1; 255 aa, - strand): probable iron transport system ATP-binding protein. predicted role: transport
fecD (CV_1488, AAQ59163.1; 355 aa, - strand): ferric citrate transport system permease protein. predicted role: transport
CV_1489 (AAQ59164.1; 369 aa, - strand): probable periplasmic substrate-binding transport protein
CV_1490 (AAQ59165.1; 93 aa, - strand): conserved hypothetical protein
CV_1491 (AAQ59166.2; 699 aa, - strand): probable outer membrane receptor. predicted role: transport

References: PMID 31570563